SDCCAG8 (serologically defined colon cancer antigen 8)
Signalling relations curated in SPIKE. Organism: Homo sapiens.

Interacts with: TSC1 (Y2H) [PMID 17355907]; TRAF6 (Y2H) [PMID 17145710, 17353931]; KPNA3 (IP) [PMID 16713569]